Curated chemical-gene interactions, Comparative Toxicogenomics Database
Organism: organism not stated

The compound results in increased activity of protein mutant form:
- LRRK2 (PMID 20205471)

Interactions in context:
- the compound inhibits the reaction [Lithium results in decreased activity of ADCY5 protein] (PMID 19922557)
- [Manganese co-treated with [Adenosine Triphosphate co-treated with the compound]] promotes the reaction [EGF protein results in increased phosphorylation of AGT protein modified form] (PMID 3527812)
- [Manganese co-treated with [Adenosine Triphosphate co-treated with the compound]] promotes the reaction [INS protein results in increased phosphorylation of AGT protein modified form] (PMID 3527812)
- the compound affects the reaction [NAD binds to ALDH1A1 protein] (PMID 23295229)
- Flufenamic Acid promotes the reaction [the compound inhibits the reaction [Acetylcholine results in increased activity of [CHRNA3 protein binds to CHRNB4 protein]]] (PMID 7891159)
- the compound promotes the reaction [Acetylcholine results in increased activity of [CHRNA3 protein binds to CHRNB4 protein]] (PMID 7891159)
- the compound promotes the reaction [[ITGA7 protein binds to ITGB1 protein] which binds to invasin, Yersinia] (PMID 21584882)
- the compound promotes the reaction [Manganese promotes the reaction [[ITGA7 protein binds to ITGB1 protein] which binds to invasin, Yersinia]] (PMID 21584882)
- Manganese promotes the reaction [the compound promotes the reaction [[ITGA7 protein binds to ITGB1 protein] which binds to invasin, Yersinia]] (PMID 21584882)
- Adenosine Triphosphate affects the reaction [the compound results in increased activity of LRRK2 protein mutant form] (PMID 20205471)
- the compound promotes the reaction [LRRK2 protein results in increased phosphorylation of LRRK2 protein] (PMID 20205471)
- the compound promotes the reaction [LRRK2 protein results in increased phosphorylation of MBP protein] (PMID 20205471)

Effects on cell and tissue processes:
- the compound inhibits the reaction [Calcium inhibits the reaction [Morphine results in decreased chemical synaptic transmission]], in Ganglia, Sympathetic (PMID 6258392)

Compound: Magnesium (MeSH D008274)
